Kinetic measurements of one enzymatic reaction
Synechocystis sp.: dimethylpropiothetin dethiomethylase (EC 4.4.1.3), Q9ZHG9. Source: Evidence for cysteine persulfide as reaction product of L-Cyst(e)ine C-S-lyase (C-DES) from Synechocystis. Analyses using cystine analogues and recombinant C-DES (PMID 9867829).
  - forward direction; rate law Michaelis-Menten; recombinant; pH 7.3, 30 °C; kcat 14 s^-1, Km(Decarboxycystine) 0.0008 M, concentration(unknown compound) 0.003 to 0.02 mg/ml, kcat/Km(Decarboxycystine) 1.8e+04 M^-1 s^-1

Reaction: H2O + Decarboxycystine <-> NH3 + Acetaldehyde + 2-Disulfanylethanamine (SABIO-RK)